EC 1.14.11.51: DNA N6-methyladenine demethylase (BRENDA)
Synonyms: 6mA DNA demethylase, ALKBH1, DMAD, DNA 6mA demethylase, NMAD-1

Protein in Homo sapiens: ALKBH1 (Q13686) [Ye 2014, Ouyang 2021]; studied in [Zhou 2016]; ALKBH1 (Q13686) (bifunctional apurinic/apyrimidinic sites lyase and m6A demethylase, cf. EC 4.2.99.18) [Li 2021, Mueller 2017, Lin 2022, Liu 2022]
Natural substrates and products in Homo sapiens: N6-methyladenine in DNA + 2-oxoglutarate + O2 -> adenine in DNA + formaldehyde + succinate + CO2 [Ye 2014, Zhou 2016]
Function in Homo sapiens: malfunction (enzyme-depleted mesenchymal stem cells exhibit a restricted capacity for bone formation in vivo) [Zhou 2016]; physiological function (enzyme overexpression enhances osteoblastic differentiation of mesenchymal stem cells) [Zhou 2016]; physiological function the 6-methyl adenine demethylase activity is very low. The demethylase activity is less than half that of the apurinic/apyrimidinic lyase activity when ALKBH1 samples are assayed using identical buffer conditions. The two enzymatic activities are located in distinct but partially overlapping active sites for the two reactions [Mueller 2017]; physiological function (ALKBH1 overexpression decreases hepatocellular carcinoma cell viability, induces apoptosis, and decreases migration and invasion) [Lin 2022]; physiological function (knockdown of ALKBH1 inhibits adipogenic differentiation in both mesenchymal stem cells and 3T3-L1 preadipocytes, while overexpression of ALKBH1 leads to increased adipogenesis. Hypoxia-inducible factor HIF-1 signaling is a crucial downstream target of ALKBH1 activity. Depletion of ALKBH1 leads to hypermethylation of both HIF-1alpha and its downstream target GYS1) [Liu 2022]
Expression in Homo sapiens: up-regulated (enzyme expression in human mesenchymal stem cells is upregulated during osteogenic induction) [Zhou 2016]
Source tissue in Homo sapiens: mesenchymal stem cell [Zhou 2016]; A-549 cell [Li 2021]; BEAS-2B cell [Li 2021]; lung [Li 2021]; NCI-H1299 cell [Li 2021]; NCI-H1650 cell [Li 2021]
Variants in Homo sapiens: D233A (residue plays an important role in substrate recognition and catalysis) [Li 2021]; H231A (residue plays an important role in substrate recognition and catalysis) [Li 2021]; H287A (residue plays an important role in substrate recognition and catalysis) [Li 2021]; R338A (residue plays an important role in substrate recognition and catalysis) [Li 2021]; R344A (mutation in highly conserved residue, strong decrease in demethylation ability) [Li 2021]; Y184A (mutation in highly conserved residue, strong decrease in demethylation ability) [Li 2021]; C118A m6A demethylase activity similar to wild-type, about 25% decrease in apurinic/apyrimidinic lyase activity [Mueller 2017]; C118A/C129A about 50% decrease in m6A demethylase activity, about 20% decrease in apurinic/apyrimidinic lyase activity [Mueller 2017]; C129A about 90% decrease in m6A demethylase activity, about 30% decrease in apurinic/apyrimidinic lyase activity [Mueller 2017]; D233A no residual m6A demethylase activity, about 30% decrease in apurinic/apyrimidinic lyase activity [Mueller 2017]; H113A/C118A/C129A/H134A no residual m6A demethylase activity, about 55% decrease in apurinic/apyrimidinic lyase activity [Mueller 2017]; H231A no residual m6A demethylase activity, about 20% decrease in apurinic/apyrimidinic lyase activity [Mueller 2017]; H287A no residual m6A demethylase activity, about 25% decrease in apurinic/apyrimidinic lyase activity [Mueller 2017]; K133A about 50% decrease in m6A demethylase activity, about 45% decrease in apurinic/apyrimidinic lyase activity [Mueller 2017]
Application in Homo sapiens: medicine (expression levels of ALKBH1 in lung cancer tissues and cells are up regulated. The invasion and migration abilities of lung cancer cells are significantly suppressed in vitro upon the silencing of ALKBH1 while they are significantly promoted upon its overexpression) [Li 2021]; analysis development of assay method using a methylation-sensitive restriction endonuclease [Mueller 2017]; medicine (ALKBH1 overexpression decreases hepatocellular carcinoma cell viability, induces apoptosis, and decreases migration and invasion. 23779 gain-of-6 mA regions and 11240 loss-of-6 mA regions are differentially identified in hepatocellular carcinoma tissues. The differential gain and loss of 6 mA regions are considerably enriched in intergenic regions. 7% of the differential 6 mA modifications are associated with tumors, with 60 associated with oncogenes and 57 with tumor suppressor genes, and 17 are common to oncogenes and TSGs) [Lin 2022]; medicine (in patients with chronic kidney disease, leukocyte 6mA levels are significantly reduced as the severity of vascular calcification increases. Decreased 6mA demethylation results from the upregulation of ALKBH1. ALKBH1 overexpression aggravates whereas its depletion blunts vascular calcification progression and osteogenic reprogramming in vivo and in vitro) [Ouyang 2021]
Names used in Homo sapiens: ALKBH1 [Ye 2014, Zhou 2016, Li 2021, Mueller 2017, Lin 2022, Liu 2022]

Protein in Mus musculus: Alkbh1 (P0CB42) [Wu 2016, Cai 2022, Zhang 2020, Diao 2021, Ouyang 2021]; Alkbh1 (P0CB42) (bifunctional apurinic/apyrimidinic sites lyase and m6A demethylase, cf. EC 4.2.99.18) [Li 2021]
Natural substrates and products in Mus musculus: N6-methyladenine in DNA + 2-oxoglutarate + O2 -> adenine in DNA + formaldehyde + succinate + CO2 (the enzyme catalyses oxidative demethylation of DNA N6-methyladenine, a prevalent modification in LINE-1 transposons) [Wu 2016]
Substrates and products in Mus musculus: N6-methyladenine in DNA + 2-oxoglutarate + O2 -> adenine in DNA + formaldehyde + succinate + CO2 [Wu 2016]; ALKBH1 prefers bubbled or bulged DNAs as substrate. The middle N6-mA in the 3-nt bulge is efficiently demethylated compared to that in the 3-nt bubble (97% vs. 18% demethylation fraction) and the 1st and 3rd N6-mAs are more resistant to demethylation. N6-mAs deposited in the flexible region of hairpin (DNA stem loop), D-loop and R-loop are efficiently demethylated as in bubble and bulge, while those in cruciform and replication fork are less demethylated. m6rA in RNA hairpin, RNA-RNA bubble and RNA-DNA hybrid bubble can also be demethylated by ALKBH1, as well as 5-methylcytosine at anticodon loop and 1-methyladenosine [Zhang 2020]
Metals and ions in Mus musculus: Fe2+ (contains Fe2+) [Wu 2016]
Inhibitors (-) in Mus musculus: Iron (H231, D233 and H287 are ligands of the catalytic iron metal) [Li 2021]
Function in Mus musculus: physiological function (the enzyme catalyses oxidative demethylation of DNA N6-methyladenine, a prevalent modification in LINE-1 transposons) [Wu 2016]; physiological function (Alkbh1 expression in bone marrow mesenchymal stem cells declines during aging. Knockout of Alkbh1 promotes adipogenic differentiation of bone marrow mesenchymal stem cells while inhibits osteogenic differentiation. Bone marrow mesenchymal stem cells -specific Alkbh1 knockout mice exhibit reduced bone mass and increased marrow adiposity. Overexpression of Alkbh1 attenuates bone loss and marrow fat accumulation in aged mice) [Cai 2022]; metabolism (N6-hydroxymethyladenine exists as an oxidized intermediate during N6-mA demethylation by ALKBH1) [Zhang 2020]; physiological function (ALKBH1 is critical for the myogenic differentiation of C2C12 cells. Overexpression of ALKBH1 reduces N6-mA levels, enhances proliferation and inhibits differentiation in C2C12 cells. ALKBH1 regulates a subset of genes and impairs multiple signaling required for muscle development) [Diao 2021]
Source tissue in Mus musculus: embryonic stem cell [Wu 2016]; bone marrow [Cai 2022]; bone marrow stem cell [Cai 2022]; C2C12 cell (ALKBH1 enhances proliferation and inhibits differentiation of C2C12 cells) [Diao 2021]; skeletal muscle (N6-mA levels shows a steady increase, going along with a strong decrease of ALKBH1 during skeletal muscle development) [Diao 2021]
Variants in Mus musculus: D233A (reduced activity of the recombinant mutant protein) [Wu 2016]; K158A (mutation of basic residue of Flip1 region, abolishes N6-mA demethylation activity of ALKBH1) [Zhang 2020]; R159A (mutation of basic residue of Flip1 region, abolishes N6-mA demethylation activity of ALKBH1) [Zhang 2020]; R160A (mutation of basic residue of Flip1 region, abolishes N6-mA demethylation activity of ALKBH1) [Zhang 2020]; R167A (mutation of basic residue of Flip1 region, abolishes N6-mA demethylation activity of ALKBH1) [Zhang 2020]; R169A (mutation of basic residue of Flip1 region, abolishes N6-mA demethylation activity of ALKBH1) [Zhang 2020]; S235D (mutation disrupts N6-mA demethylation activity) [Zhang 2020]; S235E (mutation disrupts N6-mA demethylation activity) [Zhang 2020]
Subunits in Mus musculus: x * 43746, calculated from sequence [Wu 2016]
Molecular weight in Mus musculus: 43746 Da (x * 43746, calculated from sequence) [Wu 2016]
Crystal structure in Mus musculus: structure to 3.1 A resolution. The N-terminal domain of the protein forms close contacts with the core catalytic domain and might be responsible for the recognition of nucleic acid substrates. H231, D233 and H287 are ligands of the catalytic iron metal [Li 2021]; enzyme shows a stretch-out conformation of its Flip1 motif, explaining the observed preference of ALKBH1 for unpairing substrates, in which the flipped N6-mA is primed for catalysis. Structures of ALKBH1 bound to a 21-mer bulged DNA show the need of both flanking duplexes and a flipped base for recognition and catalysis [Zhang 2020]
Application in Mus musculus: medicine (during the progression of vascular calcification in a model of chronic kidney disease, increased ALKBH1 expression is linked to decreased 6mA levels) [Ouyang 2021]
Names used in Mus musculus: ALKBH1 [Wu 2016, Li 2021, Zhang 2020]

Protein in Drosophila melanogaster: studied in [Zhang 2015]
Natural substrates and products in Drosophila melanogaster: N6-methyladenine in DNA + 2-oxoglutarate + O2 -> adenine in DNA + formaldehyde + succinate + CO2 [Zhang 2015]
Function in Drosophila melanogaster: physiological function (the enzyme promotes differentiation of early germ cells in fly ovary) [Zhang 2015]
Source tissue in Drosophila melanogaster: embryo [Zhang 2015]; ovary [Zhang 2015]
Molecular weight in Drosophila melanogaster: 300000 Da (gel filtration) [Zhang 2015]
Names used in Drosophila melanogaster: DMAD [Zhang 2015]; DNA 6mA demethylase [Zhang 2015]

Protein in Caenorhabditis elegans: N2 Bristol [Greer 2015]
Natural substrates and products in Caenorhabditis elegans: N6-methyladenine in DNA + 2-oxoglutarate + O2 -> adenine in DNA + formaldehyde + succinate + CO2 [Greer 2015]
Function in Caenorhabditis elegans: malfunction (enzyme deletion accelerates the progressive fertility defect of spr-5 mutant worms) [Greer 2015]
Variants in Caenorhabditis elegans: D186A (inactive) [Greer 2015]
Names used in Caenorhabditis elegans: 6mA DNA demethylase [Greer 2015]; NMAD-1 [Greer 2015]

Protein in Bombyx mori: studied in [Wang 2018]
Function in Bombyx mori: physiological function (RNAi knockdown of 6mA methyltransferase METTL4 and 6mA demethylase NMAD induce cell cycle arrest at G1 phase and also result in defects of chromosome alignments at metaphase) [Wang 2018]
Source tissue in Bombyx mori: gene is expressed during all embryonic development phases [Wang 2018]
Names used in Bombyx mori: NMAD [Wang 2018]

References:
[Wu 2016] Wu, T.P.; Wang, T.; Seetin, M.G.; Lai, Y.; Zhu, S.; Lin, K.; Liu, Y.; Byrum, S.D.; Mackintosh, S.G.; Zhong, M.; Tackett, A.; Wang, G.; Hon, L.S.; Fang, G.; Swenberg, J.A.; Xiao, A.Z. DNA methylation on N-adenine in mammalian embryonic stem cells (2016), Nature, 532, 329-333.
[Zhang 2015] Zhang, G.; Huang, H.; Liu, D.; Cheng, Y.; Liu, X.; Zhang, W.; Yin, R.; Zhang, D.; Zhang, P.; Liu, J.; Li, C.; Liu, B.; Luo, Y.; Zhu, Y.; Zhang, N.; He, S.; He, C.; Wang, H.; Chen, D. N6-methyladenine DNA modification in Drosophila (2015), Cell, 161, 893-906.
[Ye 2014] Ye, F.; Zhang, L.; Jin, L.; Zheng, M.; Jiang, H.; Luo, C. Repair of methyl lesions in RNA by oxidative demethylation (2014), MedChemComm, 5, 1797-1803.
[Zhou 2016] Zhou, C.; Liu, Y.; Li, X.; Zou, J.; Zou, S. DNA N6-methyladenine demethylase ALKBH1 enhances osteogenic differentiation of human MSCs (2016), Bone Res., 4, 16033 .
[Greer 2015] Greer, E.L.; Blanco, M.A.; Gu, L.; Sendinc, E.; Liu, J.; Aristizabal-Corrales, D.; Hsu, C.H.; Aravind, L.; He, C.; Shi, Y. DNA methylation on N6-adenine in C. elegans (2015), Cell, 161, 868-878 .
[Li 2021] Li, H.; Zhang, Y.; Guo, Y.; Liu, R.; Yu, Q.; Gong, L.; Liu, Z.; Xie, W.; Wang, C. ALKBH1 promotes lung cancer by regulating m6A RNA demethylation (2021), Biochem. Pharmacol., 189, 114284 .
[Mueller 2017] Mueller, T.A.; Tobar, M.A.; Perian, M.N.; Hausinger, R.P. Biochemical characterization of AP lyase and m(6)A demethylase activities of human AlkB homologue 1 (ALKBH1) (2017), Biochemistry, 56, 1899-1910 .
[Wang 2018] Wang, X.; Li, Z.; Zhang, Q.; Li, B.; Lu, C.; Li, W.; Cheng, T.; Xia, Q.; Zhao, P. DNA methylation on N6-adenine in lepidopteran Bombyx mori (2018), Biochim. Biophys. Acta Gene Regul. Mech., 1861, 815-825 .
[Cai 2022] Cai, G.P.; Liu, Y.L.; Luo, L.P.; Xiao, Y.; Jiang, T.J.; Yuan, J.; Wang, M. Alkbh1-mediated DNA N6-methyladenine modification regulates bone marrow mesenchymal stem cell fate during skeletal aging (2022), Cell Prolif., 55, e13178 .
[Zhang 2020] Zhang, M.; Yang, S.; Nelakanti, R.; Zhao, W.; Liu, G.; Li, Z.; Liu, X.; Wu, T.; Xiao, A.; Li, H. Mammalian ALKBH1 serves as an N6-mA demethylase of unpairing DNA (2020), Cell Res., 30, 197-210 .
[Diao 2021] Diao, L.; Xie, S.; Yu, P.; Sun, Y.; Yang, F.; Tan, Y.; Tao, S.; Hou, Y.; Zheng, L.; Xiao, Z.; Zhang, Q. N6-methyladenine demethylase ALKBH1 inhibits the differentiation of skeletal muscle (2021), Exp. Cell Res., 400, 112492 .
[Lin 2022] Lin, Q.; Chen, J.W.; Yin, H.; Li, M.A.; Zhou, C.R.; Hao, T.F.; Pan, T.; Wu, C.; Li, Z.R.; Zhu, D.; Wang, H.F.; Huang, M.S. DNA N6-methyladenine involvement and regulation of hepatocellular carcinoma development (2022), Genomics, 114, 110265 .
[Liu 2022] Liu, Y.; Chen, Y.; Wang, Y.; Jiang, S.; Lin, W.; Wu, Y.; Li, Q.; Guo, Y.; Liu, W.; Yuan, Q. DNA demethylase ALKBH1 promotes adipogenic differentiation via regulation of HIF-1 signaling (2022), J. Biol. Chem., 298, 101499 .
[Ouyang 2021] Ouyang, L.; Su, X.; Li, W.; Tang, L.; Zhang, M.; Zhu, Y.; Xie, C.; Zhang, P.; Chen, J.; Huang, H. ALKBH1-demethylated DNA N6-methyladenine modification triggers vascular calcification via osteogenic reprogramming in chronic kidney disease (2021), J. Clin. Invest., 131, e146985 .